ASB9: pathway-derived functional interactions
Reactome functional interaction network. Organism: Homo sapiens.

- ASB9 is acted on by [catalysis] COPS2, COPS3, COPS4, COPS5, COPS6, COPS7A, COPS7B, COPS8, GPS1.
- ASB9 is functionally linked, without direction, to [same complex, shared input] CAND1, CCDC22, COMMD1, DCUN1D1, NEDD8, UBE2F.
- ASB9 is functionally linked, without direction, to [same complex] CUL5, ELOB, ELOC, RNF7.